# KRTAP4-11
Organism: Homo sapiens
Identifier: Q9BYQ6
Protein name: Keratin-associated protein 4-11

Regulation collected from pathway and interaction resources:
- Binding partners, no direction known: ADAMTSL4 [HuRI, IntAct; PMID 25416956, 32296183]; CATSPER1 [HuRI, IntAct; PMID 25416956, 32296183]; GLRX3 [HuRI, IntAct; PMID 25416956, 32296183]; HOXA1 [HuRI, IntAct; PMID 21653829, 25416956, 32296183]; KRTAP1-5 [HINT, HuRI; PMID 36949045]; KRTAP10-8 [HuRI, IntAct; PMID 25416956, 32296183]; KRTAP10-9 [HuRI, IntAct; PMID 25416956, 32296183]; KRTAP5-6 [HINT, HuRI; PMID 36949045]; KRTAP5-9 [HuRI, IntAct; PMID 25416956, 32296183]; NUFIP2 [HuRI, IntAct; PMID 25416956, 32296183]; OTX1 [HuRI, IntAct; PMID 25416956, 32296183]; SMCP [HuRI, IntAct; PMID 25416956, 32296183]

Intercellular roles and location: intracellular